Reaction: Leb glycolipid (MNXM163420) [side 1] = Leb glycolipid (MNXM163420) [side 2]
Mass and charge balanced. Transport between compartments.

The same reaction in each source database:
- BiGG: Leb glycolipid [model boundary] = Leb glycolipid [extracellular]
- BiGG: Leb glycolipid [cytosol] = Leb glycolipid [extracellular]
- BiGG: Leb glycolipid [cytosol] = Leb glycolipid [Golgi]

Names: Leb glycolipid exchange; Blood group intracellular transport

Source identifiers: BiGG EX_fucfucgalacglcgalgluside_cho_e, BiGG FUCFUCGALACGLCGALGLUSIDEte_cho, BiGG FUCFUCGALACGLCGALGLUSIDEtg_cho
MetaNetX MNXR99695
